solute carrier organic anion transporter family, member 2A
KEGG ortholog K14345
Symbol: SLCO2A

Diseases:
Primary hypertrophic osteoarthropathy (H00457)
Chronic nonspecific multiple ulcers of the small intestine (H01853)

Functional classification:
KEGG Orthology (KO) > Brite Hierarchies > Protein families: signaling and cellular processes > Transporters
Transporters > Solute carrier family (SLC) > SLC21/ASLCO: Organic anion transporter

Genes in model organisms:
Homo sapiens (human): SLCO2A1
Mus musculus (house mouse): Slco2a1
Rattus norvegicus (rat): Slco2a1

Cross-references:
GO: 0015132
TC: 2.A.60.1.2

References:
Hagenbuch B and Meier PJ. Organic anion transporting polypeptides of the OATP/ SLC21 family: phylogenetic classification as OATP/ SLCO superfamily, new nomenclature and molecular/functional properties. Pflugers Arch 447:653-65 (2004) PMID:14579113
